decreased folate uptake leads to Neural tube defects
Key event relationship 2700, AOP-Wiki
Upstream event: decreased folate uptake
Downstream event: Neural tube defects

Part of:
- Ceramide synthase inhibition leading to neural tube defects (AOP 449)